Left side:
- (1E)-4-oxobut-1-ene-1,2,4-tricarboxylate: CHEBI:57471; formula C7H3O7, charge -3; SMILES O=C([O-])/C=C(\CC(=O)C(=O)[O-])C(=O)[O-]
Right side:
- (3Z)-2-oxo-4-carboxy-3-hexenedioate [(2Z)-4-oxobut-2-ene-1,2,4-tricarboxylate]: CHEBI:142690; formula C7H3O7, charge -3; SMILES O=C([O-])C/C(=C/C(=O)C(=O)[O-])C(=O)[O-]
Reaction SMILES (left to right): O=C([O-])/C=C(\CC(=O)C(=O)[O-])C(=O)[O-]>>O=C([O-])C/C(=C/C(=O)C(=O)[O-])C(=O)[O-]
Status: approved, chemically balanced.

Enzymes curated in Swiss-Prot (1 proteins, 1 organisms):
- Novosphingobium sp. (strain KA1) (Sphingomonas sp. (strain KA1)): ligU, (4E)-oxalomesaconate Delta-isomerase (Q0KJL4; experimental; PMID:29658701)

Literature: PMID:29658701

These participants make up RHEA:58504: (1E)-4-oxobut-1-ene-1,2,4-tricarboxylate = (3Z)-2-oxo-4-carboxy-3-hexenedioate
